DPP6: innate immunity interactions
Curated in InnateDB. Organism: Homo sapiens.

DPP6 interacts with DPP10 (physical association). coimmunoprecipitation, epithelial cell, embryonic kidney cell line, PMID 15911355
DPP6 interacts with KCND3 (physical association). coimmunoprecipitation, epithelial cell, embryonic kidney cell line, PMID 15911355